Ileal FGF15/FGF19 secretion, decreased leads to Hepatic CYP7A1, increased
Key event relationship 3784, AOP-Wiki
Upstream event: Ileal FGF15/FGF19 secretion, decreased
Downstream event: Hepatic CYP7A1, increased

Part of:
- Intestinal FXR inhibition leading to steatohepatitis via gut‑liver axis dysregulation (AOP 642)